OR55B1P (Homo sapiens): relations recorded in Comparative Toxicogenomics Database

OR55B1P is affected by aristolochic acid A [PMID 33212167].